# IL10RA
Type: protein
Organism: Homo sapiens
Identifier: Q13651
Protein name: Interleukin-10 receptor subunit alpha

Targets:
IL10RA up-regulates the activity of JAK1. PMID 26260587
IL10RA up-regulates Phagocytosis (phenotype) (indirect). PMID 22933625, PMID 19837374
IL10RA up-regulates the activity of JAK1 by binding. PMID 10347215
IL10RA up-regulates the activity of JAK2 by phosphorylation. PMID 26260587